Compound: 2,4-Diphenyl-1-butene
KEGG compound C14562

## Properties
- Formula: C16H16
- Exact mass: 208.1252
- Mol weight: 208.2982

## Cross-references
- PubChem: 17395562
- ChEBI: 34243
- NIKKAJI: J22.362J
